all-trans-tridecaprenyl diphosphate (cpd25921) in ModelSEED biochemistry

formula C65H106O7P2, charge -2, mass 1062.0; SMILES CC(C)=CCC/C(C)=C/CC/C(C)=C/CC/C(C)=C/CC/C(C)=C/CC/C(C)=C/CC/C(C)=C/CC/C(C)=C/CC/C(C)=C/CC/C(C)=C/CC/C(C)=C/CC/C(C)=C/CC/C(C)=C/COP(=O)([O-])OP(=O)([O-])O; InChIKey DZNALTJEOIIEJL-IBZXXNHPSA-L

Synonyms: (3-); all-trans-tridecaprenyl pyrophosphate(3-); tridecaprenyl diphosphate

MetaCyc CPD-9972; ChEBI 84603

Formed in:
- 10 Isopentenyldiphosphate + Farnesyldiphosphate => 10 PPi + all-trans-tridecaprenyl diphosphate (rxn25521, EC 2.5.1.-)
Consumed in:
- H+ + 1-4-Dihydroxy-2-naphthoate + all-trans-tridecaprenyl diphosphate => CO2 + PPi + DMKH2-13 (rxn21349, EC 2.5.1.74)